DTX1: pathway-derived functional interactions
Reactome functional interaction network. Organism: Homo sapiens.

DTX1 acts on [catalysis, same complex, shared input] RPS27A, UBA52, UBB, UBC.
DTX1 is acted on by [activation] ADAM10, APH1A, APH1B, NCSTN, PSEN1, PSEN2, PSENEN.
DTX1 is functionally linked, without direction, to [same complex, shared input] ARRB1, ARRB2, CNTN1, DNER, ITCH, NOTCH1.
DTX1 is functionally linked, without direction, to [shared input] DLL1.